Text mining of the figure suggests these Homo sapiens genes: RAF1, BRAF, MAP2K7, MAPK11, MAPK12, ARAF, MAP2K6, MAP2K4, MAPK3, MAPK13, MAPK14, MAP2K3, MAP2K5, MAPK9, MAPK10, MAP2K2, MAP3K11, MAPK8, MAPK1, MAP2K1, MAP3K12

Caption: Schematic of the kinase cascade and resulting cellular responses of the MAPK signaling pathways. (A) Generic scheme of the MAPK signaling cascade, whereby an extracellular stimulus activates MAPKKK, which phosphorylates and activates MAPKK, which phosphorylates and activates MAPK, leading to an intracellular biological response. (B) Schematic of the specific MAPK factors within each of the three major MAPK pathways. LeTx targets the MAPKK tier in the cascade, cleaving and inactivating all the MAPKK (MEK1-2, MKK3-7) with the exception of MKK5, the pathway for which is not depicted.
Paper: Consequences and Utility of the Zinc-Dependent Metalloprotease Activity of Anthrax Lethal Toxin . Jennifer Bromberg-White, et al. Toxins (Basel). 2010 May;2(5):1038-1053. PMC3153234, Figure 1
Pathway figure: The kinase cascade and resulting cellular responses of the MAPK signaling pathways
